MTO1: pathway-derived functional interactions
Reactome functional interaction network. Organism: Homo sapiens.

- MTO1 is functionally linked, without direction, to [same reaction] GTPBP3.